Pathway: glycolysis
Organism: Mycoplasmopsis pulmonis (strain UAB CTIP) (Mycoplasma pulmonis)

Class: Carbohydrate degradation

Sub-pathway: D-glyceraldehyde 3-phosphate and glycerone phosphate from D-glucose
Step 2 of 4: Glucose-6-phosphate isomerase, gene pgi (MYPU_1310), UniProt Q98R79, EC 5.3.1.9
  alpha-D-glucose 6-phosphate = beta-D-fructose 6-phosphate [RHEA:11816]
  Location: Cytoplasm
  Evidence for the pathway: by sequence model
Step 3 of 4: ATP-dependent 6-phosphofructokinase, gene pfkA (MYPU_6010), UniProt Q98PW8, EC 2.7.1.11
  beta-D-fructose 6-phosphate + ATP = beta-D-fructose 1,6-bisphosphate + ADP + H(+) [RHEA:16109]
  Cofactors: Mg(2+)
  Regulation: Allosterically activated by ADP and other diphosphonucleosides, and allosterically inhibited by phosphoenolpyruvate.
  Location: Cytoplasm
  Function: Catalyzes the phosphorylation of D-fructose 6-phosphate to fructose 1,6-bisphosphate by ATP, the first committing step of glycolysis.
  Evidence for the pathway: by sequence model

Sub-pathway: D-glyceraldehyde 3-phosphate from glycerone phosphate
Step 1 of 1: Triosephosphate isomerase, gene tpiA (MYPU_4580), UniProt Q98QA8, EC 5.3.1.1
  D-glyceraldehyde 3-phosphate = dihydroxyacetone phosphate [RHEA:18585]
  Location: Cytoplasm
  Function: Involved in the gluconeogenesis. Catalyzes stereospecifically the conversion of dihydroxyacetone phosphate (DHAP) to D-glyceraldehyde-3-phosphate (G3P).
  Evidence for the pathway: by sequence model

Sub-pathway: pyruvate from D-glyceraldehyde 3-phosphate
Step 2 of 5: Phosphoglycerate kinase, gene pgk (MYPU_2460), UniProt Q98QW4, EC 2.7.2.3
  (2R)-3-phosphoglycerate + ATP = (2R)-3-phospho-glyceroyl phosphate + ADP [RHEA:14801]
  Location: Cytoplasm
Step 3 of 5: 2,3-bisphosphoglycerate-independent phosphoglycerate mutase, gene gpmI (MYPU_4590), UniProt Q98QA7, EC 5.4.2.12
  (2R)-2-phosphoglycerate = (2R)-3-phosphoglycerate [RHEA:15901]
  Cofactors: Mn(2+)
  Function: Catalyzes the interconversion of 2-phosphoglycerate and 3-phosphoglycerate.
  Evidence for the pathway: by sequence model
Step 4 of 5: Enolase, gene eno (MYPU_5180), UniProt Q98Q50, EC 4.2.1.11
  (2R)-2-phosphoglycerate = phosphoenolpyruvate + H2O [RHEA:10164]
  Cofactors: Mg(2+)
  Location: Cytoplasm. Secreted. Cell surface
  Evidence for the pathway: by sequence model
